L-tryptophan biosynthesis in Pseudomonas entomophila (strain DSM 28517 / CCUG 61470 / CECT 7985 / L48)

Class: Amino-acid biosynthesis

Sub-pathway: L-tryptophan from chorismate
Step 2 of 5: Anthranilate phosphoribosyltransferase, gene trpD (PSEEN0448), UniProt Q1IG00, EC 2.4.2.18
  N-(5-phospho-beta-D-ribosyl)anthranilate + diphosphate = 5-phospho-alpha-D-ribose 1-diphosphate + anthranilate [RHEA:11768]
  Cofactors: Mg(2+)
  Evidence for the pathway: by sequence model
Step 3 of 5: N-(5'-phosphoribosyl)anthranilate isomerase, gene trpF (PSEEN1690), UniProt Q1ICS3, EC 5.3.1.24
  N-(5-phospho-beta-D-ribosyl)anthranilate = 1-(2-carboxyphenylamino)-1-deoxy-D-ribulose 5-phosphate [RHEA:21540]
  Evidence for the pathway: by sequence model
Step 4 of 5: Indole-3-glycerol phosphate synthase, gene trpC (PSEEN0449), UniProt Q1IFZ9, EC 4.1.1.48
  1-(2-carboxyphenylamino)-1-deoxy-D-ribulose 5-phosphate + H(+) = (1S,2R)-1-C-(indol-3-yl)glycerol 3-phosphate + CO2 + H2O [RHEA:23476]
  Evidence for the pathway: by sequence model
Step 5 of 5: Tryptophan synthase alpha chain, gene trpA (PSEEN0037), UniProt Q1IH21, EC 4.2.1.20
  (1S,2R)-1-C-(indol-3-yl)glycerol 3-phosphate + L-serine = D-glyceraldehyde 3-phosphate + L-tryptophan + H2O [RHEA:10532]
  Function: The alpha subunit is responsible for the aldol cleavage of indoleglycerol phosphate to indole and glyceraldehyde 3-phosphate.
  Evidence for the pathway: by sequence model
Step 5 of 5: Tryptophan synthase beta chain, gene trpB (PSEEN0038), UniProt Q1IH20, EC 4.2.1.20
  (1S,2R)-1-C-(indol-3-yl)glycerol 3-phosphate + L-serine = D-glyceraldehyde 3-phosphate + L-tryptophan + H2O [RHEA:10532]
  Cofactors: pyridoxal 5'-phosphate
  Function: The beta subunit is responsible for the synthesis of L-tryptophan from indole and L-serine.
  Evidence for the pathway: by sequence model
